catechol degradation III (ortho-cleavage pathway) (MetaCyc pathway)

8 reactions in ModelSEED biochemistry, ordered through shared intermediates.

1. O2 + Catechol => 2 H+ + cis,cis-Muconate
  Catechol:oxygen 1,2-oxidoreductase(decyclizing), rxn00588; EC 1.13.11.1
2. H+ + cis,cis-Muconate <=> (S)-5-Oxo-2,5-dihydrofuran-2-acetate
  2,5-Dihydro-5-oxofuran-2-acetate lyase (decyclizing), rxn15641; EC 5.5.1.1; dG'0 -1.9 +/- 0.8 kcal/mol (openTECR)
3. (S)-5-Oxo-2,5-dihydrofuran-2-acetate => H+ + 3-oxoadipate-enol-lactone
  (S)-5-oxo-2,5-dihydrofuran-2-acetate delta3-delat2-isomerase, rxn15642; EC 5.3.3.4
4. H2O + 3-oxoadipate-enol-lactone <=> 3-Oxoadipate
  4-carboxymethylbut-3-en-4-olide enol-lactonohydrolase, rxn02144; EC 3.1.1.24
5. Succinyl-CoA + 3-Oxoadipate <=> Succinate + 3-Oxoadipyl-CoA
  Succinyl-CoA:3-oxoadipate CoA-transferase, rxn02143; EC 2.8.3.6; dG'0 2.8 +/- 1.5 kcal/mol (dGPredictor)
6. Acetyl-CoA + Succinyl-CoA <=> CoA + 3-Oxoadipyl-CoA
  Succinyl-CoA:acetyl-CoA C-acyltransferase, rxn00598; EC 2.3.1.-, 2.3.1.16, 2.3.1.174; dG'0 7.6 +/- 0.7 kcal/mol (eQuilibrator)
7. Muconolactone <=> H+ + cis,cis-Muconate
  2,5-Dihydro-5-oxofuran-2-acetate lyase (decyclizing), rxn02782; EC 5.5.1.1; dG'0 1.9 +/- 0.8 kcal/mol (openTECR)
8. Muconolactone => H+ + 3-oxoadipate-enol-lactone
  5-oxo-2,5-dihydrofuran-2-acetate delta3-delat2-isomerase, rxn02971; EC 5.3.3.4

Classes: Mandelate Degradation; Catechol Degradation; Aromatic Compound Degradation; Degradation/Utilization/Assimilation

Contained in: superpathway of salicylate degradation; aromatic compounds degradation via β-ketoadipate; mandelate degradation to acetyl-CoA; superpathway of aromatic compound degradation via 3-oxoadipate

Contains: 3-oxoadipate degradation; catechol degradation to β-ketoadipate